MNXR116898: reaction in the MetaNetX namespace

Reaction: 16,17-dihydro-16alpha,17-dihydroxy gibberellin A4 = 16alpha,17-epoxy gibberellin A4
Not balanced or not checked.
Compounds:
- 16,17-dihydro-16alpha,17-dihydroxy gibberellin A4 (MNXM728299; metacycM:CPD-12355), C19H25O7, charge -1, SMILES C[C@]12C(=O)O[C@]3(CC[C@@H]1O)[C@@H]1CC[C@@H]4C[C@]1(C[C@]4(O)CO)[C@@H](C(=O)[O-])[C@@H]32
- 16alpha,17-epoxy gibberellin A4 (MNXM741716; metacycM:CPD-12351), C19H23O6, charge -1, SMILES C[C@]12C(=O)O[C@]3(CC[C@@H]1O)[C@@H]1CC[C@@H]4C[C@]1(CC41CO1)[C@@H](C(=O)[O-])[C@@H]32

The same reaction in each source database:
- MetaCyc RXN-11391: 16alpha,17-epoxy gibberellin A4 => 16,17-dihydro-16alpha,17-dihydroxy gibberellin A4
